hsa-miR-1251-3p
Homo sapiens, miRTarBase

Content: experimentally tested microRNA to target interactions; genes are those of the organism named

Weak evidence from HITS-CLIP, PMID 19536157 (8):
AMOTL2 ASTN2 DMGDH KLHL26 NLGN1 TENT5A TRAF1 UTP15

Weak evidence from HITS-CLIP, PMID 21572407 (1):
NCBP2

Weak evidence from HITS-CLIP, PMID 23313552 (4):
- OCRL (OCRL inositol polyphosphate-5-phosphatase)
- TFRC (transferrin receptor)
- ISCA2 (iron-sulfur cluster assembly 2)
- ZFAND1 (zinc finger AN1-type containing 1)

Weak evidence from HITS-CLIP, PMID 23824327 (12):
CHRDL1, GABRB1, MAL2, MSANTD4, ORAI2, PYCARD, RDX, RNF19B, RTTN, RWDD1, TMEM105, ZWILCH

Weak evidence from HITS-CLIP, PMID 27418678 (2):
PTCD3, SRCAP

Weak evidence from HITS-CLIP, PMID 28735896 (1):
NUDCD3

Weak evidence from PAR-CLIP, PMID 20371350 (3):
FOXK1, CLIP4, PPP1R16B

Weak evidence from PAR-CLIP, PMID 21572407 (4):
FBXO8, KHSRP, SRPRA, SLC25A46

Weak evidence from PAR-CLIP, PMID 22012620 (5):
SMARCAD1, ARL8B, B3GALT5, CAMK2A, BCL7A

Weak evidence from PAR-CLIP, PMID 22100165 (5):
- AIRIM (AFG2 interacting ribosome maturation factor)
- ZNF91 (zinc finger protein 91)
- HS3ST1 (heparan sulfate-glucosamine 3-sulfotransferase 1)
- CC2D1B (coiled-coil and C2 domain containing 1B)
- UBE4B (ubiquitination factor E4B)

Weak evidence from PAR-CLIP, PMID 22291592 (2):
- XPR1 (xenotropic and polytropic retrovirus receptor 1)
- ZNF620 (zinc finger protein 620)

Weak evidence from PAR-CLIP, PMID 23446348 (4):
- RAPH1 (Ras association (RalGDS/AF-6) and pleckstrin homology domains 1)
- DIABLO (diablo IAP-binding mitochondrial protein)
- MAVS (mitochondrial antiviral signaling protein)
- DSE (dermatan sulfate epimerase)

Weak evidence from PAR-CLIP, PMID 23592263 (6):
- ADA2 (adenosine deaminase 2)
- HAVCR2 (hepatitis A virus cellular receptor 2)
- SLC7A1 (solute carrier family 7 member 1)
- UBE2B (ubiquitin conjugating enzyme E2 B)
- WARS1 (tryptophanyl-tRNA synthetase 1)
- ZNF557 (zinc finger protein 557)

Weak evidence from PAR-CLIP, PMID 24398324 (1):
- SLC29A2 (solute carrier family 29 member 2)

Weak evidence from PAR-CLIP, PMID 26701625 (2):
SCD, SSR1

Weak evidence from PAR-CLIP, PMID 27292025 (4):
- ANKMY1 (ankyrin repeat and MYND domain containing 1)
- MDH2 (malate dehydrogenase 2)
- REEP4 (receptor accessory protein 4)
- SPATA2 (spermatogenesis associated 2)
